JAK/STAT signaling pathway
Source: PANTHER, through Pathway Commons. Organism: Homo sapiens.
These relations were computed from reaction records, so a cited paper may support only one of the underlying steps.

Network:
MAPK14 changes the state of JAK1, JAK2, JAK3; STAT3 [PMID 7543024, 8782827, 9153303, 9305919, 10201984, 10521505 and 189 more].
SOCS1 changes the state of JAK1 [PMID 1545122, 1618313, 1631559, 1940342, 1948049, 2047859 and 46 more]; JAK2 [PMID 7521688, 7721786, 8609418, 8631301, 8977235, 8992992 and 10 more]; JAK3 [PMID 1545122, 1618313, 1631559, 1940342, 1948049, 2047859 and 31 more].
MAPK14 controls phosphorylation of STAT1 [PMID 7543024, 9153303, 10201984, 10542198, 10645003, 10748192 and 93 more]; STAT3 [PMID 7543024, 8782827, 9153303, 9305919, 10201984, 10521505 and 188 more]; STAT4 [PMID 9153303, 10903740, 10961885, 12213961, 19324872]; STAT5A, STAT5B, STAT6 [PMID 9153303].
Each of PIAS1, PIAS2, PIAS3 controls phosphorylation of STAT1, STAT3, STAT4, STAT5A, STAT5B, STAT6.
PTPRC controls phosphorylation of JAK1, JAK2, JAK3, STAT1, STAT3, STAT4, STAT5A, STAT5B, STAT6.
SOCS1 controls phosphorylation of JAK1 [PMID 1545122, 1618313, 1631559, 1940342, 1948049, 2047859 and 38 more]; JAK2 [PMID 7721786, 8609418, 8992992, 9013879, 10201892, 10950967]; JAK3 [PMID 1545122, 1618313, 1631559, 1940342, 1948049, 2047859 and 29 more].
Found in complexes with one another: JAK1, STAT1 [PMID 12039028, 12040185, 14564341, 15561601].
Found in complexes with one another: JAK1, STAT3 [PMID 10433356, 10857556, 12039028, 12040185, 15561601].
Found in complexes with one another: JAK1, STAT4 [PMID 12039028].
Found in complexes with one another: JAK1, STAT5A [PMID 12039028, 14564341, 15996891, 16868550].
Found in complexes with one another: JAK1, STAT5B [PMID 12039028, 14564341, 15996891, 16868550].
Found in complexes with one another: JAK1, STAT6 [PMID 12039028, 12704343, 15464449].
Found in complexes with one another: JAK2, STAT1 [PMID 12039028, 12040185, 14564341].
Found in complexes with one another: JAK2, STAT3 [PMID 10857556, 12039028, 12040185, 15752978, 16322778, 18238793].
Found in complexes with one another: JAK2, STAT4 [PMID 12039028, 12948519, 18238793].
Found in complexes with one another: JAK2, STAT5A [PMID 12039028, 14564341, 15125881, 15752978].
Found in complexes with one another: JAK2, STAT5B [PMID 12039028, 14564341, 15125881, 15752978].
Found in complexes with one another: JAK2, STAT6 [PMID 12039028].
Found in complexes with one another: JAK3, STAT1 [PMID 12039028].
Found in complexes with one another: JAK3, STAT3 [PMID 12039028].
Found in complexes with one another: JAK3, STAT4 [PMID 12039028].
Found in complexes with one another: JAK3, STAT5A [PMID 12039028, 15996891, 16868550].
Found in complexes with one another: JAK3, STAT5B [PMID 12039028, 15996891, 16868550].
Found in complexes with one another: JAK3, STAT6 [PMID 12039028, 15464449].

Genes (15): JAK1, JAK2, JAK3, MAPK14, PIAS1, PIAS2, PIAS3, PTPRC, SOCS1, STAT1, STAT3, STAT4, STAT5A, STAT5B, STAT6